Eif2s2 (MGI:MGI:1914454)
GO-CAM causal activity model. Organism: Mus musculus.

Annotated activities:
- Eif2s2 acts causally upstream of or within in utero embryonic development [PMID 19168544]
- Eif2s2 acts causally upstream of or within male germ cell proliferation (occurs in testis) [PMID 19168544]
- Eif2s2 acts causally upstream of or within male gonad development (results in development of testis) [PMID 19168544]